Organism: Streptomyces avermitilis (strain ATCC 31267 / DSM 46492 / JCM 5070 / NBRC 14893 / NCIMB 12804 / NRRL 8165 / MA-4680)

Sub-pathway: UMP from uracil
Step 1 of 1: Uracil phosphoribosyltransferase, gene upp (SAV_4178), UniProt Q82FS4, EC 2.4.2.9
  UMP + diphosphate = 5-phospho-alpha-D-ribose 1-diphosphate + uracil [RHEA:13017]
  Cofactors: Mg(2+)
  Regulation: Allosterically activated by GTP.
  Function: Catalyzes the conversion of uracil and 5-phospho-alpha-D-ribose 1-diphosphate (PRPP) to UMP and diphosphate.
  Evidence for the pathway: by sequence model

Pathway: UMP biosynthesis via salvage pathway (pyrimidine metabolism) in Streptomyces avermitilis (strain ATCC 31267 / DSM 46492 / JCM 5070 / NBRC 14893 / NCIMB 12804 / NRRL 8165 / MA-4680).
